Target: DPF3
Organism: Homo sapiens
Identifier: Q92784
Protein name: Zinc finger protein DPF3

Regulation collected from pathway and interaction resources:
CSNK2A1 (Casein kinase II subunit alpha) acts on DPF3 [PhosphoSite, iPTMnet; PMID 26582913]
AR (Androgen receptor) regulates transcription of DPF3 [HTRIdb; PMID 20610535]
E2F4 (Transcription factor E2F4) regulates transcription of DPF3 [HTRIdb; PMID 17531812]
FOXP3 (Forkhead box protein P3) regulates transcription of DPF3 [HTRIdb; PMID 20554955]
NR1I2 (Nuclear receptor subfamily 1 group I member 2) induces transcription of DPF3 [HTRI, HTRIdb, DoRothEA confidence D; PMID 19129222]
Phosphorylation at Ser348 by CSNK2A1 [PhosphoSite]

Intercellular roles and location: intracellular